Module M32: beta-alanine biosynthetic process
Pseudomonas aeruginosa PAO1, Abasy Atlas

Enriched processes: beta-alanine biosynthetic process (GO:0019483, q = 1.1e-08)
Method: natural decomposition of the regulatory network into locally independent modules

Genes:
- PA1566
- bauA: beta alanine--pyruvate transaminase
- bauB: hypothetical protein
- bauC: aldehyde dehydrogenase
- bauD: gamma-aminobutyrate permease
- bauR: transcriptional regulator
